Kinetic measurements of one enzymatic reaction
Arabidopsis thaliana: enzyme, OMR1 (Q9ZSS6). Source: Evidence for two distinct effector-binding sites in threonine deaminase by site-directed mutagenesis, kinetic, and binding experiments (PMID 11106492).
  forward direction; cofactor Pyridoxal phosphate; pH 8, 25 °C; concentration(Threonine deaminase) 0.06 to 0.1 mg/ml, concentration(Isoleucine) 0 to 0.0002 M, Hill coefficient(Isoleucine) 1.26 ± 0.08, Kd(Isoleucine) 1.651e-05 ± 1.06e-06 M
  forward direction; cofactor Pyridoxal phosphate
  forward direction; activated by Valine; cofactor Pyridoxal phosphate

Reaction: Isoleucine + Threonine deaminase <-> Enzyme-ligand complex (SABIO-RK)